Hedgehog signaling pathway
Rattus norvegicus pathway, WikiPathways WP574
This pathway was inferred from Homo sapiens pathway WP47(r20775)] with a 84% conversion rate.
Classified as: Hedgehog signaling pathway

The Hedgehog proteins are a family of secreted ligands that include sonic hedgehog, Indian hedgehog and desert hedgehog in humans. Binding of Hedgehog ligands to their receptors, Patched 1 and 2, prevents inhibition of a 7 transmembrane receptor called Smoothened. This leads to activation of GLI family of transcription factors (GLI1-3). Signaling through the Hedgehog pathway is essential for development of many tissues and organs. This pathway is highly conserved among metazoans. Aberrant activation of this pathway has been associated with a number of human malignancies including carcinoma of lung, esophagus, pancreas and prostate.

Source: NetPath http://www.netpath.org/pathways?path_id=NetPath_10

NetPath:10 ; cellmap:10 - Hedgehog Signaling Pathway
This cancer signaling pathway is available at Cancer Cell Map (http://cancer.cellmap.org) and NetPath (http://www.netpath.org) and is part of a collaborative project between the Computational Biology Center at Memorial Sloan-Kettering Cancer Center (http://cbio.mskcc.org), PandeyLab at Johns Hopkins University (http://pandeylab.igm.jhmi.edu) and Institute of Bioinformatics (http://www.ibioinformatics.org).  If you use this pathway, you must cite the Cancer Cell Map and NetPath websites until the pathway is published.

http://cancer.cellmap.org; http://www.netpath.org

How the pathway is wired:
- Smo leads to Stk36
- Ptch1 leads to Smo
- Ptch1 leads to Ptch1 (dashed line)
- Cdc2 (Cdk1) leads to Ccnb1
- Ccnb1 leads to Cdc2 (Cdk1) (dashed line)
- Gli1 leads to Gli1 (dashed line)
- Gli2 leads to Gli2 (dashed line)
- GLI3 leads to GLI3 (dashed line)
- Ski leads to GLI3
- PTCH2 -- D
- PTCH2 leads to Smo
- Ptch1 -- D
- CY->PM leads to Rab23
- Rab23 leads to Rab23 (dashed line)
- Sufu leads to Sufu
- Sufu leads to Sufu (dashed line)
- Sap18 leads to Sufu
- Sap18 leads to Gli1

Also drawn, without a connecting line: Smo; Sin3a; Ccnb1

Members (22): Ptch2, Shh, Cdk1, Ptch1, Dhh, Smo, Ihh, Gli3, Ski, Sufu, Sap18, Sin3a, Gli1, Gas1, Crebbp, Dyrk1a, Gli2, Stk36, Ccnb1, Rab23, Igf2, Hhip

Diagram labels: Accession Number: NetPath 10; cellmap:10; Receptor; Ligand; PM->EN; Molecule in the pathway; Proteins in a complex interaction; Enzyme complex; Molecular Association; (Protein-protein interaction); Reaction through unknown mechanisms/molecules; CY->NU; Autophosphorylation; Acetylation; Deacetylation; Glycosylation; Methylation; Demethylation; Palmitoylation; Phosphorylation; Dephosphorylation; Proteolytic cleavage; Sumoylation; Desumoylation; Ubiquitination; Deubiquitination; Activation; Inhibition; Recruitment; Control; Translocation; Cytoplasm; Extracellular; Endosome; Endoplasmic reticulum; Golgi apparatus; Mitochondrion; Nucleus; Plasma membrane
References:
- Mohler J (1988) Requirements for hedgehod, a segmental polarity gene, in patterning larval and adult cuticle of Drosophila. Genetics. PMID 3147217
- Lum L et al. (2004) The Hedgehog response network: sensors, switches, and routers. Science. PMID 15205520